SynGO synapse annotation of Efnb1
Organism: Rattus norvegicus
Type: Gene Ontology causal activity model
Rationale: Fig 3 shows that in confocal images of rat cultured neurons antibody-stained ephrin-B1 colocalizes with antibody-stained vGlut1. 22/6/2017 Pim - Authors go great length showing presynaptic localization (Fig.3) and show that presynapse-selective KD of the protein interferes with synapse formation. - TM localization is not shown in this paper. However, the protein has TM domains and in known to localize to the plasma membrane (see Additional literature), and mediates responses to its postsynaptic ligand (EphB2) expressed on HEK cells (Fig.1). Based on these observation I approve to IC the term not literally shown in the paper.. Experimental description: Primary dissociated cortical neurons were prepared from embryonic day 17 (E17) to E18 rats
Gene products: Efnb1

Annotated activities:
1. activity of Efnb1 [cell-based assay, confocal microscopy, immunodetection assay: PMID 19915143]
   occurs in: presynaptic membrane (part of glutamatergic synapse (part of neocortex)) [PMID 19915143]